Regulon: PhrR regulon
Species: Pseudomonas syringae pv. tomato str. DC3000
Database: RegPrecise 3
Biological process: Light-dependent DNA repair
Effector: Blue light; Adenosylcobalamin
Regulator family: MerR
Regulator locus tag: PSPTO1122
Regulog: PhrR - Pseudomonadaceae
Regulator type: Transcription factor
Regulation mode: repressor
Size: 19 genes in 5 operons
Method: comparative genomics reconstruction; positions are relative to the first gene's start codon

Regulated operons:
Operon COG3380-PF09493
  Site: TATACCAAACAAGAAGATTGTACA at -71 (score 5.4)
  COG3380 (PSPTO1126): Predicted NAD/FAD-dependent oxidoreductase
  PF09493 (PSPTO1125): Tryptophan-rich protein (DUF2389)
Operon COG1090-hemH
  Site: TGTACAATCTTCTTGTTTGGTATA at -240 (score 5.5)
  COG1090 (PSPTO1127): Predicted nucleoside-diphosphate sugar epimerase
  hemH (PSPTO1128): Ferrochelatase, protoheme ferro-lyase (EC 4.99.1.1)
Operon folM-folE-folB-PF06844-PF08888
  Site: TGTACAAAAAAATTCTCTGGTATA at -101 (score 6.1)
  folM (PSPTO1183): FolM Alternative dihydrofolate reductase 1
  folE (PSPTO1182): GTP cyclohydrolase I (EC 3.5.4.16) type 1
  folB (PSPTO1181): Dihydroneopterin triphosphate epimerase
  PF06844 (PSPTO1180): protein of unknown function DUF1244
  PF08888 (PSPTO1179): HopJ type III effector protein
Operon phrB
  Site: TGTACAAAAATTTACATTGGTACA at -47 (score 6)
  phrB (PSPTO3689): DNA photolyase PhrB
Operon COG3272-phrR-phr-PF07366-PF00106-PF01593-PF07103-PF02353-PF11086
  Sites: TCTACAAAGAATTTGACTTGTACA at -101 (score 6.1); TGTACAGCACAGTTAATCTGTACA at -51 (score 4.9)
  COG3272 (PSPTO1123): COG1683: Uncharacterized conserved protein / COG3272: Hypothetical protein YbgA
  phrR (PSPTO1122): Transcriptional regulator, MerR family, associated with photolyase
  phr (PSPTO1121): Deoxyribodipyrimidine photolyase (EC 4.1.99.3)
  PF07366 (PSPTO1120): Protein of unknown function DUF1486
  PF00106 (PSPTO1119): Oxidoreductase, short-chain dehydrogenase/reductase family (EC 1.1.1.-)
  PF01593 (PSPTO1118): Flavin containing amine oxidoreductase
  PF07103 (PSPTO1117): Protein of unknown function DUF1365
  PF02353 (PSPTO1116): S-adenosyl-L-methionine dependent methyltransferase, similar to cyclopropane-fatty-acyl-phospholipid synthase
  PF11086 (PSPTO1115): Protein of unknown function DUF2878
